Organism: Escherichia coli K-12 MG1655
Source: RegulonDB 14.5
Location: 973537-980786, forward strand
Promoter sequences: the transcription start is the capital letter

Genes in order:
1. cmoM (b0921): tRNA cmo5U34 methyltransferase
2. mukF (b0922): chromosome partitioning protein MukF
3. mukE (b0923): chromosome partitioning protein MukE
4. mukB (b0924): chromosome partitioning protein MukB

Transcription units:
- cmoM, mukF, mukE, mukB, from promoter cmoMp (sigma70), start -133 from cmoM, sequence acatcagcggaagtggcagcaacatattgccaatcacttttttcagtgtaaaaagcatccTttctggttccttttttaacc; activated by H-NS. Strong evidence, PMID 8566713, 8602138, 31964733.

Operon: smtA-mukFEB
